Reaction: Periplasmic lipopolysaccharide group O:62 with a very long O antigen polysaccharide + undecaprenyl diphosphate = Periplasmic O antigen group O:62 polysaccharide with a very long chain length (100 repeat units) + Core oligosaccharide lipid A
Not balanced or not checked.
Compounds:
- Periplasmic lipopolysaccharide group O:62 with a very long O antigen polysaccharide (MNXM1092183; biggM:LPS62_VL)
- undecaprenyl diphosphate (MNXM1364680; chebi:53042), C55H92O7P2, charge 0, SMILES CC(C)=CCCC(C)=CCCC(C)=CCCC(C)=CCCC(C)=CCCC(C)=CCCC(C)=CCCC(C)=CCCC(C)=CCCC(C)=CCCC(C)=CCOP(=O)(O)OP(=O)(O)O
- Periplasmic O antigen group O:62 polysaccharide with a very long chain length (100 repeat units) (MNXM1092391; biggM:OA62_VL)
- Core oligosaccharide lipid A (MNXM47647; biggM:colipa), C176H307N2O100P4, charge -7, SMILES CCCCCCCCCCCCCC(=O)OC(CCCCCCCCCCC)CC(=O)OC1C(NC(=O)CC(CCCCCCCCCCC)OC(=O)CCCCCCCCCCC)C(OCC2OC(OP(=O)([O-])O)C(NC(=O)CC(O)CCCCCCCCCCC)C(OC(=O)CC(O)CCCCCCCCCCC)C2O)OC(COC2(C(=O)[O-])CC(OC3(C(=O)[O-])CC(OC4(C(=O)[O-])CC(O)C(O)C(C(O)CO)O4)C(OC4OC(C)C(O)C(O)C4O)C(C(O)CO)O3)C(OC3OC(C(O)CO)C(OP(=O)([O-])O)C(OC4OC(C(O)COC5OC(C(O)CO)C(O)C(O)C5O)C(OP(=O)([O-])O)C(OC5OC(COC6OC(CO)C(O)C(O)C6O)C(O)C(OC6OC(CO)C(O)C(O)C6OC6OC(COC7OC(C(O)CO)C(O)C(O)C7O)C(O)C(O)C6O)C5O)C4O)C3O)C(C(O)CO)O2)C1OP(=O)([O-])O

The same reaction in each source database:
- BiGG: H+ + Undecaprenyl diphosphate + Periplasmic lipopolysaccharide group O:62 with a very long O antigen polysaccharide = Core oligosaccharide lipid A + Periplasmic O antigen group O:62 polysaccharide with a very long chain length (100 repeat units)

Names: Very long O-antigen consisting of 100 repeat units group O:62 to lipopolysaccharide ligase

Source identifiers: BiGG OA62LVL
MetaNetX MNXR160072
